Complex: Citrate lyase complex
Organism: Escherichia coli K-12
Complex Portal accession: CPX-4781
Assembly: Hetero-octadecamer

An anaerobic citrate lyase transferase that also catalyzes the cleavage of citrate to acetate and oxaloacetate. The citrate molecule is very stable, and needs to be activated prior to cleavage by forming a thioester bond with the enzyme. The enzyme is a complex of three subunits, one of them a dedicated acyl carrier protein which is synthesized in an apo form, and is converted to its holo form by the covalent binding of a prosthetic S-acetyl-O-[2'-(5-phosphoribosyl)-3'-dephospho-CoA]-L-serine(3-) group, resulting in the formation of an inactive citrate-lyase. To be fully catalytically active, the SH-group of the enzyme-bound CoA-derivative is converted to an acetyl-thioester by a citrate lyase ligase (citC, P77390).

Gene Ontology: citrate (pro-3S)-lyase activity (GO:0008815); citrate CoA-transferase activity (GO:0008814); acetyl-CoA metabolic process (GO:0006084); citrate metabolic process (GO:0006101); citrate lyase complex (GO:0009346)

Components:
S-acetyl-O-[2'-(5-phosphoribosyl)-3'-dephospho-CoA]-L-serine(3-) residue (CHEBI:137976), 6 copies
magnesium(2+) (CHEBI:18420), 6 copies
citE (Citrate lyase subunit beta, UniProt P0A9I1), 6 copies
citD (Citrate lyase acyl carrier protein, UniProt P69330), 6 copies
citF (Citrate lyase alpha chain, UniProt P75726), 6 copies

EC: 4.1.3.6, 4.1.3.34, 2.8.3.10
Rhea reactions: RHEA:19405, RHEA:10760, RHEA:20812
Evidence: biological system reconstruction evidence based on inference from background scientific knowledge used in manual assertion (ECO:0005547)
References: PMID 9133329